Lysophosphatidic acid:oleoyl-CoA acyltransferase 1 (LOA1, YPR139C, UniProt Q06508); also called LPAAT, Lysophosphatidic acid acyltransferase, Vacuolar protein sorting-associated protein 66

Organism: Saccharomyces cerevisiae S288C
EC: 2.3.1.51
General function: lipid particle organization
Specific function: Acyl-CoA-dependent lysophosphatidic acid acyltransferase with preference for oleoyl-CoA. Involved in triacylglyceride homeostasis and lipid droplet formation. Involved in vacuolar protein sorting.

Pathways:
Cardiolipin Biosynthesis (PW002431); Cardiolipin Biosynthesis CL(10:0/10:0/10:0/28:0) (PW003484); Cardiolipin Biosynthesis CL(10:0/10:0/10:0/30:0) (PW003501); Cardiolipin Biosynthesis CL(10:0/10:0/12:0/26:0) (PW003502); Cardiolipin Biosynthesis CL(10:0/10:0/12:0/28:0) (PW003503); Glycerophospholipid metabolism (ec00564)

Reactions:
oleoyl-CoA + 1-oleyl-2-lyso-phosphatidate => Coenzyme A + PA(18:1(9Z)/18:1(9Z))
PA(16:0/0:0) + Palmityl-CoA => Coenzyme A + PA(16:0/16:0)
PA(16:0/0:0) + Palmityl-CoA => DG(16:0/16:0/0:0) + Coenzyme A
PA(16:0/0:0) + Palmitic acid => PA(16:0/16:0) + Coenzyme A

Metabolites:
Coenzyme A; Palmitic acid; Palmityl-CoA; oleoyl-CoA; DG(16:0/16:0/0:0); PA(16:0/0:0); PA(16:0/16:0); 1-oleyl-2-lyso-phosphatidate

Gene Ontology:
Function: integral component of membrane; endoplasmic reticulum membrane; lipid metabolic process; endoplasmic reticulum; lipid particle; lipid particle organization; 1-acylglycerol-3-phosphate O-acyltransferase activity; lysophosphatidic acid acyltransferase activity; cellular triglyceride homeostasis